EC 3.4.24.B20: FtsH protease (BRENDA) (part 3 of 3)

Post-translational modification:
- proteolytic modification (FtsH is subject to selfprocessing and removes its C-terminal 7 amino acid residues); Escherichia coli [Ayuso-Tejedor 2010]
- ubiquitylation (ubiquitylation of FtsH1 by AtCHIP might lead to the degradation of FtsH1 in vivo); Arabidopsis thaliana [Shen 2007]

Variants:
- a FtsH11 null mutant (salk033047) displays thermosensitive phenotypes using both acquired and basal thermotolerance assays; Arabidopsis thaliana [Chen 2006]
- ectopic expression of cGPA1 rescues the leaf variegation of ftsh2 and partially corrects mis-regulated gene expression in thf1, the leaf-variegated mutant thylakoid formation 1, phenotype, overview; Arabidopsis thaliana [Zhang 2009]
- generation of ftsH knockouts, that show a sporulation frequency reduced by several orders of magnitude. The combination of ftsH knockout with knockout of one of the phosphatases RapA, RapB, RapE or Spo0E results in a sporulation frequency, that is increased by two to three orders of magnitude, but still remains below 1% of wild-type level, overview; Bacillus subtilis [Le 2009]
- insertional inactivation of two of the four genes, slr1390 and slr1604, is lethal, while inactivation of sll1463 does not have an obvious affect and inactivation of slr0228 produces cells with altered pigmentation and a significant reduction in the amount of PSI; Synechocystis sp. [Liu 2010]
- mutants lacking 5 or 10 amino acid residues in the exposed N-terminal region of the D1 protein are blocked in the synthesis of D1 protein, photosystem II repair and selective D1 degradation are inhibited in the A20 truncation mutant; Synechocystis sp. [Komenda 2007]
- the cells in green sectors of variegation mutant var2 have normal-appearing chloroplasts whereas cells in the white sectors have abnormal plastids that lack pigments and organized lamellae. The mutant serves as threshold model in which the formation of chloroplasts is due to the presence of activities/processes that are able to compensate for a lack of VAR2, mechanisms of variegation suppression, including an unexpected link between var2 variegation and chloroplast translation, phenotype and mutant screening, detailed overview. The enhancement in green sector formation is accompanied by an increased accumulation of chloroplast FtsH mRNA and protein. Overexpressionj of isozyme AtFtsH8 suppresses the var2 phenotype. Isolation and analysis of mutant svr1-1, i.e. suppression of variegation1-1, and of svr2 mutant, overview. Examples of var2 suppressors are clpC2, fug1, sco1, and GPA1, mutational effets, overview; Arabidopsis thaliana [Liu 2010]
- the knockout mutant of gene AtFtsH1 shows no visible phenotype; Arabidopsis thaliana [Liu 2010]
- the knockout mutant of gene AtFtsH10 shows reduced activity of mitochondrial complex I and V; Arabidopsis thaliana [Liu 2010]
- the knockout mutant of gene AtFtsH3 shows reduced activity of mitochondrial complex I and V; Arabidopsis thaliana [Liu 2010]
- the knockout mutant of gene AtFtsH4 shows altered late rosette leaf development and chloroplasts and mitochondria ultrastructure under short-day conditions; Arabidopsis thaliana [Liu 2010]
- the knockout mutant of gene AtFtsH4 shows no visible phenotype, but is unable to degrade LHC II; Arabidopsis thaliana [Liu 2010]
- the knockout mutant of gene AtFtsH5 shows variegated leaves, overexpression of isozyme AtFtsH1 suppresses the var1 phenotype; Arabidopsis thaliana [Liu 2010]
- the knockout mutant of gene AtFtsH8 shows no visible phenotype; Arabidopsis thaliana [Liu 2010]
- A359V (homolog of the human pathogenic A510V mutation of paraplegin (SPG7), does not affect the dynamic behavior of the protease but impairs the ATP-coupled domain compaction); Thermotoga maritima [Ruer 2018]
- D326N (the mutant does not cleave delta32 protein); Arabidopsis thaliana [Zhang 2010]
- G195D (the mutant does not cleave delta32 protein); Arabidopsis thaliana [Zhang 2010]
- G267D (the mutant does not cleave delta32 protein); Arabidopsis thaliana [Zhang 2010]
- G302S (the mutant does not cleave delta32 protein); Arabidopsis thaliana [Zhang 2010]
- G433R (the mutant does not cleave delta32 protein); Arabidopsis thaliana [Zhang 2010]
- H417L (the mutant accumulates about 20% relative to the wild type enzyme and does not cleave delta32 protein); Arabidopsis thaliana [Zhang 2010]
- H488L (the FtsH2 mutation inhibits zinc binding and inactivates proteolysis); Arabidopsis thaliana [Zhang 2010]
- P320L (the mutant does not cleave delta32 protein); Arabidopsis thaliana [Zhang 2010]

Subunits:
- ATP binding is not necessary for enzyme assembly, enzyme probably forms high molecular weight complexes; Arabidopsis thaliana [Langer 2001]
- FtsH2 and FtsH5 are present in a heteromeric complex; Arabidopsis thaliana [Adam 2006]
- chloroplast FtsH proteins form complexes, likely hexamers of 400-450 kDa. Most of these are heterocomplexes built by different FtsH isozymes; Arabidopsis thaliana [Liu 2010]
- chloroplast FtsH proteins form complexes, likely hexamers of 400-450 kDa. Most of these are heterocomplexes built by different FtsH isozymes, but some might be homocomplexes composed of VAR2; Arabidopsis thaliana [Liu 2010]
- interchangeability of subunits in chloroplast oligomeric complexes; Arabidopsis thaliana [Yu 2004]
- the C-terminus comprise the cytoplasmic ATPase and protease domain. The ATPase domain contains the Walker A/B motifs and the second region of homology responsible for the binding and hydrolysis of ATP; Escherichia coli [Narberhaus 2009]
- the duplicated genes, FTSH1 and FTSH5 (subunit type A) and FTSH2 and FTSH8 (subunit type B), are redundant.The presence of two types of subunits is essential for complex formation, photosystem II repair, and chloroplast biogenesis; Arabidopsis thaliana [Zaltsman 2005a]
- x * 115105, FtsH12, sequence calculation; Arabidopsis thaliana [Yamamoto 2008]
- x * 68199, sll1463, sequence calculation, x * 68496, slr0228, sequence calculation, x * 67250, slr1640, sequence calculation, x * 69304, slr1390, sequence calculation; Synechocystis sp. [Yamamoto 2008]
- x * 70000, SDS-PAGE; Nicotiana tabacum, Synechocystis sp. [Kato 2012, Sacharz 2015]
- x * 70709, sequence calculation; Escherichia coli [Yamamoto 2008]
- x * 73198, FtsH8, sequence calculation; Arabidopsis thaliana [Yamamoto 2008]
- x * 74515, FtsH6, sequence calculation; Arabidopsis thaliana [Yamamoto 2008]
- x * 75232, FtsH5, sequence calculation; Arabidopsis thaliana [Yamamoto 2008]
- x * 76759, FtsH1, sequence calculation; Arabidopsis thaliana [Yamamoto 2008]
- x * 77275, FtsH4, sequence calculation; Arabidopsis thaliana [Yamamoto 2008]
- x * 78000, SDS-PAGE; Spinacia oleracea, Arabidopsis thaliana, Pisum sativum [Lindahl 1996, Ostersetzer 1997]
- x * 78000, mature form, SDS-PAGE, x * 80000, pro-form, SDS-PAGE; Pisum sativum [Lindahl 1996]
- x * 87802, FtsH7, sequence calculation; Arabidopsis thaliana [Yamamoto 2008]
- x * 87838, FtsH9, sequence calculation; Arabidopsis thaliana [Yamamoto 2008]
- x * 88717, FtsH11, sequence calculation; Arabidopsis thaliana [Yamamoto 2008]
- x * 89353, FtsH3, sequence calculation; Arabidopsis thaliana [Yamamoto 2008]
- x * 89555, FtsH10, sequence calculation; Arabidopsis thaliana [Yamamoto 2008]
- heterohexamer; Arabidopsis thaliana, Synechocystis sp., Thalassiosira pseudonana, Chlamydomonas reinhardtii [Zhang 2010, Krynicka 2014, Campbell 2013, Malnoe 2014]
- heterohexamer (FtsH hexamer is composed of two A-type (FtsH 1 and 5) and four B-type (FtsH 2 and 8) subunits. FtsH monomers form an active hexamer in the thylakoid under light stress); Spinacia oleracea, Arabidopsis thaliana, Synechocystis sp. [Yoshioka 2011]
- heterohexamer (the Arabidopsis thylakoid FtsH protease complex is composed of FtsH1/FtsH5 (type A) and FtsH2/FtsH8 (type B) subunits); Arabidopsis thaliana [Rodrigues 2011]
- heterohexamer (the thylakoid FtsH hexamer is composed of four type B (FtsH2 and FtsH8) subunits); Arabidopsis thaliana [Moldavski 2012]
- heterohexamer (the thylakoid FtsH hexamer is composed of two type A (FtsH1 and FtsH5) subunits); Arabidopsis thaliana [Moldavski 2012]
- heterohexamer (the thylakoid FtsH hexamer is composed of two type A (FtsH1) and four type B (FtsH8) subunits); Arabidopsis thaliana [Moldavski 2012]
- hexamer; Spinacia oleracea [Yoshioka 2010]
- hexamer (6 * 71000, FtsH forms a barrel-shaped oligomer); Escherichia coli [Narberhaus 2009]
- hexamer (x-ray crystallography); Aquifex aeolicus [Vostrukhina 2015]
- homohexamer; Arabidopsis thaliana [Wagner 2012]
- homohexamer (FtsH forms homohexameric ring structures and large heterocomplexes with HflK/C); Escherichia coli [Liu 2010]
- homohexamer 6 * 104000, GST-tagged FtsH1, SDS-PAGE; Plasmodium falciparum [Tanveer 2013]
- homohexamer 6 * 66000, isoform FtsH1, calculated from amino acid sequence; Plasmodium falciparum [Tanveer 2013]

Molecular weight:
- 104000 6 * 104000, GST-tagged FtsH1, SDS-PAGE; Plasmodium falciparum [Tanveer 2013]
- 115105 Da (x * 115105, FtsH12, sequence calculation); Arabidopsis thaliana [Yamamoto 2008]
- 410000 Da (gel filtration); Chlamydomonas reinhardtii [Malnoe 2014]
- 450000 gel filtration; Plasmodium falciparum [Tanveer 2013]
- 65000 Da (mature FtsH2); Arabidopsis thaliana [Rodrigues 2011]
- 66000 6 * 66000, isoform FtsH1, calculated from amino acid sequence; Plasmodium falciparum [Tanveer 2013]
- 66000 Da (SDS-PAGE); Solanum lycopersicum [Sun 2006]
- 67000 Da (mature FtsH5); Arabidopsis thaliana [Rodrigues 2011]
- 67250 Da (x * 68199, sll1463, sequence calculation, x * 68496, slr0228, sequence calculation, x * 67250, slr1640, sequence calculation, x * 69304, slr1390, sequence calculation); Synechocystis sp. [Yamamoto 2008]
- 68199 Da (x * 68199, sll1463, sequence calculation, x * 68496, slr0228, sequence calculation, x * 67250, slr1640, sequence calculation, x * 69304, slr1390, sequence calculation); Synechocystis sp. [Yamamoto 2008]
- 68496 Da (x * 68199, sll1463, sequence calculation, x * 68496, slr0228, sequence calculation, x * 67250, slr1640, sequence calculation, x * 69304, slr1390, sequence calculation); Synechocystis sp. [Yamamoto 2008]
- 69304 Da (x * 68199, sll1463, sequence calculation, x * 68496, slr0228, sequence calculation, x * 67250, slr1640, sequence calculation, x * 69304, slr1390, sequence calculation); Synechocystis sp. [Yamamoto 2008]
- 70000 Da (x * 70000, SDS-PAGE); Nicotiana tabacum, Synechocystis sp. [Kato 2012, Sacharz 2015]
- 70709 Da (x * 70709, sequence calculation); Escherichia coli [Yamamoto 2008]
- 71000 Da (6 * 71000, FtsH forms a barrel-shaped oligomer); Escherichia coli [Narberhaus 2009]
- 72000 Da (mature enzyme, SDS-PAGE); Arabidopsis thaliana [Shen 2007]
- 73198 Da (x * 73198, FtsH8, sequence calculation); Arabidopsis thaliana [Yamamoto 2008]
- 74000 Da (precursor to FtsH2); Arabidopsis thaliana [Rodrigues 2011]
- 74515 Da (x * 74515, FtsH6, sequence calculation); Arabidopsis thaliana [Yamamoto 2008]
- 75000 Da (precursor to FtsH5); Arabidopsis thaliana [Rodrigues 2011]
- 75232 Da (x * 75232, FtsH5, sequence calculation); Arabidopsis thaliana [Yamamoto 2008]
- 76000 Da (full length enzyme, SDS-PAGE); Arabidopsis thaliana [Shen 2007]
- 76759 Da (x * 76759, FtsH1, sequence calculation); Arabidopsis thaliana [Yamamoto 2008]
- 77000 Da (SDS-PAGE); Spinacia oleracea [Yoshioka 2006]
- 77275 Da (x * 77275, FtsH4, sequence calculation); Arabidopsis thaliana [Yamamoto 2008]
- 78000 Da (x * 78000, SDS-PAGE); Spinacia oleracea, Arabidopsis thaliana, Pisum sativum [Lindahl 1996, Ostersetzer 1997]
- 78000 Da (x * 78000, mature form, SDS-PAGE, x * 80000, pro-form, SDS-PAGE); Pisum sativum [Lindahl 1996]
- 80000 Da (x * 78000, mature form, SDS-PAGE, x * 80000, pro-form, SDS-PAGE); Pisum sativum [Lindahl 1996]
- 87802 Da (x * 87802, FtsH7, sequence calculation); Arabidopsis thaliana [Yamamoto 2008]
- 87838 Da (x * 87838, FtsH9, sequence calculation); Arabidopsis thaliana [Yamamoto 2008]
- 88717 Da (x * 88717, FtsH11, sequence calculation); Arabidopsis thaliana [Yamamoto 2008]
- 89353 Da (x * 89353, FtsH3, sequence calculation); Arabidopsis thaliana [Yamamoto 2008]
- 89555 Da (x * 89555, FtsH10, sequence calculation); Arabidopsis thaliana [Yamamoto 2008]

pH optimum:
- 7.2 (assay at); Escherichia coli [Bandyopadhyay 2010]
- 8 (assay at); Escherichia coli [Ayuso-Tejedor 2010]

Temperature optimum:
- 25 °C (assay at); Spinacia oleracea [Yamamoto 2008]
- 40 °C; Spinacia oleracea [Yoshioka 2006]
- 42 °C; Escherichia coli [Ayuso-Tejedor 2010]

pI:
- 5.11 (slr1640, sequence calculation); Synechocystis sp. [Yamamoto 2008]
- 5.23 (slr1390, sequence calculation); Synechocystis sp. [Yamamoto 2008]
- 5.29 (slr0228, sequence calculation); Synechocystis sp. [Yamamoto 2008]
- 5.31 (sll1463, sequence calculation); Synechocystis sp. [Yamamoto 2008]
- 5.37 (FtsH5, sequence calculation); Arabidopsis thaliana [Yamamoto 2008]
- 5.64 (FtsH1, sequence calculation); Arabidopsis thaliana [Yamamoto 2008]
- 5.72 (FtsH8, sequence calculation); Arabidopsis thaliana [Yamamoto 2008]
- 5.8 (FtsH11, sequence calculation); Arabidopsis thaliana [Yamamoto 2008]
- 5.91 (sequence calculation); Escherichia coli [Yamamoto 2008]
- 5.99 (FtsH2, sequence calculation); Arabidopsis thaliana [Yamamoto 2008]
- 6.49 (FtsH12, sequence calculation); Arabidopsis thaliana [Yamamoto 2008]
- 6.8 (FtsH3, sequence calculation); Arabidopsis thaliana [Yamamoto 2008]
- 7.21 (FtsH6, sequence calculation); Arabidopsis thaliana [Yamamoto 2008]
- 7.66 (FtsH9, sequence calculation); Arabidopsis thaliana [Yamamoto 2008]
- 8.3 (FtsH7, sequence calculation); Arabidopsis thaliana [Yamamoto 2008]
- 8.44 (FtsH10, sequence calculation); Arabidopsis thaliana [Yamamoto 2008]
- 8.73 (FtsH4, sequence calculation); Arabidopsis thaliana [Yamamoto 2008]

Stability:
- under light stress conditions (intensity, 1 mM of photons m-2 s-1), FtsH hexamers in thylakoids are stable even in longer stress periods; Spinacia oleracea [Yoshioka 2010]

Crystal structure:
- structures of a transmembrane helix-lacking FtsH construct from Aquifex aeolicus, at 2.9 A and 3.3 A resolution in space groups R32 and P312, respectively. In both structures, the FtsH hexamer is created from two different subunits of the asymmetric unit by the threefold symmetry of the crystals. All subunits are loaded with ADP. Within the ATPase cycle while the whole subunit switches from the opened to the closed state, pore loop-1 interacts with the substrate and translocates it into the proteolytic chamber; Aquifex aeolicus [Uthoff 2018]
- vapor diffusion method, using either 2 M ammonium sulfate, 0.1 M Tris-HCl pH 8.5, 10 mM EDTA or, as another condition, 60% tacsimate pH 7.0, 10 mM adenylyl imidodiphosphate lithium salt hydrate; Aquifex aeolicus [Vostrukhina 2015]

Cloning:
- 4 alleles of gene var2, positional cloning, initiation of chromosome walking of the var2 gene on chromosome 2, amino acid sequence determination, mechanism of genetic variation; Arabidopsis thaliana [Chen 2000]
- DNA and amino acid sequence determination and analysis, in vitro translation and import into isolated Pisum sativum chloroplasts, where the enzyme is processed to its mature form and targeted into the thylakoid membrane; Pisum sativum, Arabidopsis thaliana [Lindahl 1996]
- expressed in Escherichia coli BL21 cells; Solanum lycopersicum [Sun 2006]
- expressed in Escherichia coli BL21(DE3) CodonPlus cells; Aquifex aeolicus [Vostrukhina 2015]
- expressed in Escherichia coli C41(DE3) cells; Plasmodium falciparum [Tanveer 2013]
- expressed in Escherichia coli strain BL21(DE3); Arabidopsis thaliana [Shen 2007]
- expressed in Escherichia coli strain BW25113; Synechocystis sp. [Sacharz 2015]
- expressed in Escherichia coli XL1 Blue cells; Candidatus Phytoplasma mali [Seemueller 2013]
- expression of GST-tagged wild-type and mutant enzymes in Escherichia coli ftsh-deficient strain A8296; Bacillus subtilis [Le 2009]
- expression of wild-type enzyme in Escherichia coli strain AR5771; Escherichia coli [Ayuso-Tejedor 2010]
- functional expression in Escherichia coli as GST-fusion protein; Pisum sativum [Lindahl 2000]
- gene ftsh, expression in Escherichia coli; Mycobacterium tuberculosis [Kiran 2009]
- genes ftsH-1, ftsH-2, ftsH-3, and ftsH-4, DNA and amino acid sequence determination and analysis, quantitative real time RT-PCR expression anaylsis; Prochlorococcus marinus [Gomez-Baena 2009]
- genetic allelic variants of gene var2, i.e. AtFtsH2, DNA and amino acid sequence determination and analysis; Arabidopsis thaliana [Liu 2010]
- mutant enzymes are expressed in Escherichia coli AR5088 cells; Arabidopsis thaliana [Zhang 2010]
- ZmFtsH2A, DNA and amino acid sequence determination and analysis, expression of ZmFtsH2A in Nicotiana tabacum transgenic plants using the Agrobacterium tumefaciens strain LBA4404 freeze-thaw transfection method. The full length gene is cloned into a binary vector pCAMBIA1300-35SMCSnos-als containing a constitutive CaMV35S promoter, a nos terminiter, and a mutational chlorsulfuron-resistance acetolactate synthase gene from Arabidopsis thaliana; Zea mays [Yue 2010]
- ZmFtsH2B, DNA and amino acid sequence determination and analysis, expression of ZmFtsH2B in Nicotiana tabacum transgenic plants using the Agrobacterium tumefaciens strain LBA4404 freeze-thaw transfection method. The full length gene is cloned into a binary vector pCAMBIA1300-35SMCSnos-als containing a constitutive CaMV35S promoter, a nos terminiter, and a mutational chlorsulfuron-resistance acetolactate synthase gene from Arabidopsis thaliana; Zea mays [Yue 2010]

Purification:
- glutathione agarose column chromatography and Ni-NTA column chromatography; Plasmodium falciparum [Tanveer 2013]
- His-Bind column chromatography; Solanum lycopersicum [Sun 2006]
- Ni-NTA column chromatography, Resource Q anion-exchange chromatography, and Superdex 16/6000 gel filtration; Aquifex aeolicus [Vostrukhina 2015]
- partially; Spinacia oleracea, Pisum sativum, Arabidopsis thaliana [Lindahl 1996]
- recombinant as GST-fusion protein from Escherichia coli; Pisum sativum [Lindahl 2000]
- recombinant wild-type enzyme from Escherichia coli strain AR5771; Escherichia coli [Ayuso-Tejedor 2010]

Names used:
- FtsH protease belongs to the ATP-dependent AAA+ protein family; Arabidopsis thaliana [Zhang 2009]
- the enzyme belongs to the AAA protease family; Escherichia coli [Narberhaus 2009]
- AtFtsH2; Arabidopsis thaliana [Liu 2010]
- AtFtsH5; Arabidopsis thaliana [Liu 2010]
- AtFtsH6; Arabidopsis thaliana [Zelisko 2005]
- filamentation temperature sensitive H; Arabidopsis thaliana, Spinacia oleracea, Synechocystis sp., Escherichia coli [Liu 2010, Yamamoto 2008]
- filamentation temperature sensitive H protease; Spinacia oleracea, Arabidopsis thaliana, Synechocystis sp. [Yoshioka 2011]
- FtsH; Arabidopsis thaliana, Synechocystis sp., Spinacia oleracea, Escherichia coli, Prochlorococcus marinus, Aquifex aeolicus, Candidatus Phytoplasma mali, Thalassiosira pseudonana [Langer 2001, Komenda 2006, Yoshioka 2006, Zaltsman 2005b, Zhang 2007, Komenda 2007, Bandyopadhyay 2010, Liu 2010, Ayuso-Tejedor 2010, Yamamoto 2008, Zhang 2009, Gomez-Baena 2009, Narberhaus 2009, Yoshioka 2011, Adam 2011, Vostrukhina 2015, Seemueller 2013, Campbell 2013, Wagner 2012]
- FtsH metalloprotease; Bacillus subtilis [Le 2009]
- FtsH protease; Arabidopsis thaliana [Adam 2006]
- FtsH protease slr0228; Synechocystis sp. [Komenda 2006]
- FtsH1; Arabidopsis thaliana, Plasmodium falciparum [Zaltsman 2005a, Shen 2007, Liu 2010, Tanveer 2013]
- FtsH1 (isoform); Nicotiana tabacum, Synechocystis sp., Chlamydomonas reinhardtii, Arabidopsis thaliana [Kato 2012, Sacharz 2015, Malnoe 2014, Moldavski 2012]
- FtsH1 (subunit); Synechocystis sp. [Krynicka 2014]
- FtsH10; Arabidopsis thaliana [Liu 2010]
- FtsH11; Arabidopsis thaliana [Chen 2006, Liu 2010]
- FtsH11 (FtsH11 plays a role in thermotolerance); Arabidopsis thaliana [Chen 2006]
- FtsH12; Arabidopsis thaliana [Liu 2010]
- FtsH2; Arabidopsis thaliana, Synechocystis sp., Spinacia oleracea [Zaltsman 2005a, Komenda 2010, Yoshioka 2011]
- FtsH2 (isoform); Spinacia oleracea, Nicotiana tabacum, Arabidopsis thaliana, Synechocystis sp. [Yoshioka 2010, Kato 2012, Zhang 2010, Sacharz 2015, Moldavski 2012]
- FtsH2 (subunit); Arabidopsis thaliana, Synechocystis sp. [Rodrigues 2011, Krynicka 2014]
- FtsH2 protease; Synechocystis sp. [Komenda 2010]
- FtsH3; Arabidopsis thaliana [Liu 2010]
- FtsH3 (isoform); Synechocystis sp. [Sacharz 2015]
- FtsH3 (subunit); Synechocystis sp. [Krynicka 2014]
- FtsH4; Arabidopsis thaliana [Liu 2010]
- FtsH4 (isoform); Synechocystis sp., Arabidopsis thaliana [Sacharz 2015, Zhang 2014]
- FtsH4 (subunit); Synechocystis sp. [Krynicka 2014]
- FtsH5; Arabidopsis thaliana [Zaltsman 2005a]
- FtsH5 (isoform); Arabidopsis thaliana [Zhang 2010, Moldavski 2012]
- FtsH5 (subunit); Arabidopsis thaliana [Rodrigues 2011]
- FtsH6; Solanum lycopersicum, Arabidopsis thaliana [Sun 2006, Liu 2010]
- FtsH6 (gene expression is heat-inducible and rapidly responsive to heat stress); Solanum lycopersicum [Sun 2006]
- FtsH7; Arabidopsis thaliana [Liu 2010]
- FtsH8; Arabidopsis thaliana [Zaltsman 2005a, Liu 2010]
- FtsH8 (isoform); Spinacia oleracea, Arabidopsis thaliana [Yoshioka 2010, Moldavski 2012]
- FtsH9; Arabidopsis thaliana [Liu 2010]
- FTSHA; Arabidopsis thaliana [Liu 2010]
- FtsHB; Arabidopsis thaliana [Liu 2010]
- HflB; Escherichia coli, Candidatus Phytoplasma mali [Bandyopadhyay 2010, Yamamoto 2008, Seemueller 2013]
- M41.005 (Merops-ID); Arabidopsis thaliana, Spinacia oleracea, Pisum sativum [Boeckmann 2003, Langer 2001, Lindahl 1996, Lindahl 2000, Ostersetzer 1997, Chen 2000]
- putative cell division protein; Arabidopsis thaliana, Spinacia oleracea, Pisum sativum [Boeckmann 2003, Lindahl 1996, Ostersetzer 1997]
- RISP-degrading activity; Pisum sativum [Ostersetzer 1997]
- slr0228 (is implicated in the repair of photodamaged photosystem II complexes); Synechocystis sp. [Komenda 2006]
- VAR1; Arabidopsis thaliana [Liu 2010]
- VAR2; Arabidopsis thaliana [Chen 2000, Liu 2010]
- zinc dependent protease; Arabidopsis thaliana, Spinacia oleracea, Pisum sativum [Boeckmann 2003, Lindahl 1996, Lindahl 2000, Ostersetzer 1997]
- ZmFtsH2A; Zea mays [Yue 2010]
- ZmFtsH2B; Zea mays [Yue 2010]

References:
[Boeckmann 2003] Boeckmann, B.; Bairoch, A.; Apweiler, R.; Blatter, M.C.; Estreicher, A.; Gasteiger, E.; Martin M.J.; Michoud, K.; O'Donovan, C.; Phan, I.; Pilbout, S.; Schneider, M. The SWISS-PROT protein knowledgebase and its supplement TrEMBL (2003), Nucleic Acids Res., 31, 365-370.
[Langer 2001] Langer, T.; Kaser, M.; Klanner, C.; Leonhard, K. AAA proteases of mitochondria: quality control of membrane proteins and regulatory functions during mitochondrial biogenesis (2001), Biochem. Soc. Trans., 29, 431-436.
[Lindahl 1996] Lindahl, M.; Tabak, S.; Cseke, L.; Pichersky, E.; Andersson, B.; Adam, Z. Identification, characterization, and molecular cloning of a homologue of the bacterial FtsH protease in chloroplasts of higher plants (1996), J. Biol. Chem., 271, 29329-29334.
[Lindahl 2000] Lindahl, M.; Spetea, C.; Hundal, T.; Oppenheim, A.B.; Adam, Z.; Andersson, B. The thylakoid FtsH protease plays a role in the light-induced turnover of the photosystem II D1 protein (2000), Plant Cell, 12, 419-431.
[Ostersetzer 1997] Ostersetzer, O.; Adam, Z. Light-stimulated degradation of an unassembled Rieske FeS protein by a thylakoid-bound protease: the possible role of the FtsH protease (1997), Plant Cell, 9, 957-965.
[Chen 2000] Chen, M.; Choi, Y.; Voytas, D.F.; Rodermel, S. Mutations in the Arabidopsis VAR2 locus cause leaf variegation due to the loss of a chloroplast FtsH protease (2000), Plant J., 22, 303-313.
[Adam 2006] Adam, Z.; Rudella, A.; van Wijk, K.J. Recent advances in the study of Clp, FtsH and other proteases located in chloroplasts (2006), Curr. Opin. Plant Biol., 9, 234-240.
[Komenda 2006] Komenda, J.; Barker, M.; Kuvikova, S.; de Vries, R.; Mullineaux, C.W.; Tichy, M.; Nixon, P.J. The FtsH protease slr0228 is important for quality control of photosystem II in the thylakoid membrane of Synechocystis sp. PCC 6803 (2006), J. Biol. Chem., 281, 1145-1151.
[Yoshioka 2006] Yoshioka, M.; Uchida, S.; Mori, H.; Komayama, K.; Ohira, S.; Morita, N.; Nakanishi, T.; Yamamoto, Y. Quality control of photosystem II. Cleavage of reaction center D1 protein in spinach thylakoids by FtsH protease under moderate heat stress (2006), J. Biol. Chem., 281, 21660-21669.
[Zaltsman 2005a] Zaltsman, A.; Ori, N.; Adam, Z. Two types of FtsH protease subunits are required for chloroplast biogenesis and photosystem II repair in Arabidopsis (2005), Plant Cell, 17, 2782-2790.
[Yu 2004] Yu, F.; Park, S.; Rodermel, S.R. The Arabidopsis FtsH metalloprotease gene family: interchangeability of subunits in chloroplast oligomeric complexes (2004), Plant J., 37, 864-876.
[Zaltsman 2005b] Zaltsman, A.; Feder, A.; Adam, Z. Developmental and light effects on the accumulation of FtsH protease in Arabidopsis chloroplasts--implications for thylakoid formation and photosystem II maintenance (2005), Plant J., 42, 609-617.
[Chen 2006] Chen, J.; Burke, J.J.; Velten, J.; Xin, Z. FtsH11 protease plays a critical role in Arabidopsis thermotolerance (2006), Plant J., 48, 73-84.
[Zelisko 2005] Zelisko, A.; Garcia-Lorenzo, M.; Jackowski, G.; Jansson, S.; Funk, C. AtFtsH6 is involved in the degradation of the light-harvesting complex II during high-light acclimation and senescence (2005), Proc. Natl. Acad. Sci. USA, 102, 13699-13704.
[Zhang 2007] Zhang, P.; Sicora, C.I.; Vorontsova, N.; Allahverdiyeva, Y.; Battchikova, N.; Nixon, P.J.; Aro, E.M. FtsH protease is required for induction of inorganic carbon acquisition complexes in Synechocystis sp. PCC 6803 (2007), Mol. Microbiol., 65, 728-740.
[Komenda 2007] Komenda, J.; Tichy, M.; Prasil, O.; Knoppova, J.; Kuvikova, S.; de Vries, R.; Nixon, P.J. The exposed N-terminal tail of the D1 subunit is required for rapid D1 degradation during photosystem II repair in Synechocystis sp PCC 6803 (2007), Plant Cell, 19, 2839-2854.
[Shen 2007] Shen, G.; Adam, Z.; Zhang, H. The E3 ligase AtCHIP ubiquitylates FtsH1, a component of the chloroplast FtsH protease, and affects protein degradation in chloroplasts (2007), Plant J., 52, 309-321.
[Sun 2006] Sun, A.; Yi, S.; Yang, J.; Zhao, C.; Liu, J. Identification and characterization of a heat-inducible ftsH gene from tomato (Lycopersicon esculentum Mill.) (2006), Plant Sci., 170, 551-562.
[Bandyopadhyay 2010] Bandyopadhyay, K.; Parua, P.K.; Datta, A.B.; Parrack, P. Escherichia coli HflK and HflC can individually inhibit the HflB (FtsH)-mediated proteolysis of lambdaCII in vitro (2010), Arch. Biochem. Biophys., 501, 239-243.
[Komenda 2010] Komenda, J.; Knoppova, J.; Krynicka, V.; Nixon, P.J.; Tichy, M. Role of FtsH2 in the repair of photosystem II in mutants of the cyanobacterium Synechocystis PCC 6803 with impaired assembly or stability of the CaMn4 cluster (2010), Biochim. Biophys. Acta, 1797, 566-575.
[Liu 2010] Liu, X.; Yu, F.; Rodermel, S. Arabidopsis chloroplast FtsH, var2 and suppressors of var2 leaf variegation: a review (2010), J. Integr. Plant Biol., 52, 750-761.
[Ayuso-Tejedor 2010] Ayuso-Tejedor, S.; Nishikori, S.; Okuno, T.; Ogura, T.; Sancho, J. FtsH cleavage of non-native conformations of proteins (2010), J. Struct. Biol., 171, 117-124.
[Le 2009] Le, A.T.; Schumann, W. The Spo0E phosphatase of Bacillus subtilis is a substrate of the FtsH metalloprotease (2009), Microbiology, 155, 1122-1132.
[Yue 2010] Yue, G.; Hu, X.; He, Y.; Yang, A.; Zhang, J. Identification and characterization of two members of the FtsH gene family in maize (Zea mays L.) (2010), Mol. Biol. Rep., 37, 855-863.
[Yamamoto 2008] Yamamoto, Y.; Aminaka, R.; Yoshioka, M.; Khatoon, M.; Komayama, K.; Takenaka, D.; Yamashita, A.; Nijo, N.; Inagawa, K.; Morita, N.; Sasaki, T.; Yamamoto, Y. Quality control of photosystem II: impact of light and heat stresses (2008), Photosynth. Res., 98, 589-608.
[Zhang 2009] Zhang, L.; Wei, Q.; Wu, W.; Cheng, Y.; Hu, G.; Hu, F.; Sun, Y.; Zhu, Y.; Sakamoto, W.; Huang, J. Activation of the heterotrimeric G protein alpha-subunit GPA1 suppresses the ftsh-mediated inhibition of chloroplast development in Arabidopsis (2009), Plant J., 58, 1041-1053.
[Gomez-Baena 2009] Gomez-Baena, G.; Rangel, O.A.; Lopez-Lozano, A.; Garcia-Fernandez, J.M.; Diez, J. Stress responses in Prochlorococcus MIT9313 vs. SS120 involve differential expression of genes encoding proteases ClpP, FtsH and Lon (2009), Res. Microbiol., 160, 567-575.
[Narberhaus 2009] Narberhaus, F.; Obrist, M.; Fuehrer, F.; Langklotz, S. Degradation of cytoplasmic substrates by FtsH, a membrane-anchored protease with many talents (2009), Res. Microbiol., 160, 652-659.
[Kiran 2009] Kiran, M.; Chauhan, A.; Dziedzic, R.; Maloney, E.; Mukherji, S.K.; Madiraju, M.; Rajagopalan, M. Mycobacterium tuberculosis ftsH expression in response to stress and viability (2009), Tuberculosis, 89 Suppl 1, S70-S73.
[Yoshioka 2010] Yoshioka, M.; Nakayama, Y.; Yoshida, M.; Ohashi, K.; Morita, N.; Kobayashi, H.; Yamamoto, Y. Quality control of photosystem II: FtsH hexamers are localized near photosystem II at grana for the swift repair of damage (2010), J. Biol. Chem., 285, 41972-41981.
[Yoshioka 2011] Yoshioka, M.; Yamamoto, Y. Quality control of Photosystem II: Where and how does the degradation of the D1 protein by FtsH proteases start under light stress? - Facts and hypotheses (2011), J. Photochem. Photobiol. B, 104, 229-235.
[Kato 2012] Kato, Y.; Kouso, T.; Sakamoto, W. Variegated tobacco leaves generated by chloroplast FtsH suppression: implication of FtsH function in the maintenance of thylakoid membranes (2012), Plant Cell Physiol., 53, 391-404.
[Zhang 2010] Zhang, D.; Kato, Y.; Zhang, L.; Fujimoto, M.; Tsutsumi, N.; Sodmergen, N.; Sakamoto, W. The FtsH protease heterocomplex in Arabidopsis: dispensability of type-B protease activity for proper chloroplast development (2010), Plant Cell, 22, 3710-3725.
[Adam 2011] Adam, Z.; Frottin, F.; Espagne, C.; Meinnel, T.; Giglione, C. Interplay between N-terminal methionine excision and FtsH protease is essential for normal chloroplast development and function in Arabidopsis (2011), Plant Cell, 23, 3745-3760.
[Rodrigues 2011] Rodrigues, R.A.; Silva-Filho, M.C.; Cline, K. FtsH2 and FtsH5: two homologous subunits use different integration mechanisms leading to the same thylakoid multimeric complex (2011), Plant J., 65, 600-609.
[Vostrukhina 2015] Vostrukhina, M.; Popov, A.; Brunstein, E.; Lanz, M.A.; Baumgartner, R.; Bieniossek, C.; Schacherl, M.; Baumann, U. The structure of Aquifex aeolicus FtsH in the ADP-bound state reveals a C2-symmetric hexamer (2015), Acta Crystallogr. Sect. D, 71, 1307-1318.
[Krynicka 2014] Krynicka, V.; Tichy, M.; Krafl, J.; Yu, J.; Ka?a, R.; Boehm, M.; Nixon, P.J.; Komenda, J. Two essential FtsH proteases control the level of the Fur repressor during iron deficiency in the cyanobacterium Synechocystis sp. PCC 6803 (2014), Mol. Microbiol., 94, 609-624.
[Sacharz 2015] Sacharz, J.; Bryan, S.J.; Yu, J.; Burroughs, N.J.; Spence, E.M.; Nixon, P.J.; Mullineaux, C.W. Sub-cellular location of FtsH proteases in the cyanobacterium Synechocystis sp. PCC 6803 suggests localised PSII repair zones in the thylakoid membranes (2015), Mol. Microbiol., 96, 448-462.
[Seemueller 2013] Seemueller, E.; Sule, S.; Kube, M.; Jelkmann, W.; Schneider, B. The AAA+ ATPases and HflB/FtsH proteases of Candidatus Phytoplasma mali: phylogenetic diversity, membrane topology, and relationship to strain virulence (2013), Mol. Plant Microbe Interact., 26, 367-376.
[Campbell 2013] Campbell, D.A.; Hossain, Z.; Cockshutt, A.M.; Zhaxybayeva, O.; Wu, H.; Li, G. Photosystem II protein clearance and FtsH function in the diatom Thalassiosira pseudonana (2013), Photosynth. Res., 115, 43-54.
[Wagner 2012] Wagner, R.; Aigner, H.; Funk, C. FtsH proteases located in the plant chloroplast (2012), Physiol. Plant., 145, 203-214.
[Malnoe 2014] Malnoe, A.; Wang, F.; Girard-Bascou, J.; Wollman, F.A.; de Vitry, C. Thylakoid FtsH protease contributes to photosystem II and cytochrome b6f remodeling in Chlamydomonas reinhardtii under stress conditions (2014), Plant Cell, 26, 373-390.
[Zhang 2014] Zhang, S.; Zhang, D.; Yang, C. AtFtsH4 perturbs the mitochondrial respiratory chain complexes and auxin homeostasis in Arabidopsis (2014), Plant Signal. Behav., 9, 1-4.
[Moldavski 2012] Moldavski, O.; Levin-Kravets, O.; Ziv, T.; Adam, Z.; Prag, G. The hetero-hexameric nature of a chloroplast AAA+ FtsH protease contributes to its thermodynamic stability (2012), PLoS ONE, 7, e36008.
[Tanveer 2013] Tanveer, A.; Allen, S.M.; Jackson, K.E.; Charan, M.; Ralph, S.A.; Habib, S. An FtsH protease is recruited to the mitochondrion of Plasmodium falciparum (2013), PLoS ONE, 8, e74408.
[Ruer 2018] Ruer, M.; Krainer, G.; Groeger, P.; Schlierf, M. ATPase and protease domain movements in the bacterial AAA+ protease FtsH are driven by thermal fluctuations (2018), J. Mol. Biol., 430, 4592-4602 .
[Uthoff 2018] Uthoff, M.; Baumann, U. Conformational flexibility of pore loop-1 gives insights into substrate translocation by the AAA+ protease FtsH (2018), J. Struct. Biol., 204, 199-206 .